Death Effector Domain A (DedA)
Organism: Homo sapiens
Source: TCDB, family

Members (3):
1. TMEM41A, TMEM41B, TMEM64